# UgtR regulon

Organism: Thermotoga neapolitana DSM 4359
Source: RegPrecise 3
Regulator type: Transcription factor
Regulation mode: repressor
Size: 8 genes in 1 operons
Method: comparative genomics reconstruction; positions are relative to the first gene's start codon

Regulated operons:
- ugtE-ugtF-ugtG-ugtK-TM1231-TM1230-TM1229-ugtR. Site: GTAGAAAATTTTCTtT at -50 (score 6.1). Genes: ugtE (CTN_1337): hypothetical sugar ABC transporter, solute-binding protein UgtE; ugtF (CTN_1338): hypothetical sugar ABC transporter, membrane protein UgtF; ugtG (CTN_1339): hypothetical sugar ABC transporter, membrane protein UgtG; ugtK (CTN_1340): hypothetical sugar ABC transporter, ATP-binding protein UgtK; TM1231 (CTN_1341): alpha-mannosidase-related protein, family 38; TM1230 (CTN_1342): glycosyl transferase group 1; TM1229 (CTN_1343): glycosyl transferase family 2; ugtR (CTN_1344): predicted sugar catabolic transcriptional regulator UgtR, RpiR family.

Biological process: Sugar utilization
Regulator family: RpiR
Regulator locus tag: CTN_1344
Regulog: UgtR - Thermotogales
